Type I-IV mechanisms which aberrantly activate hedgehog pathway in cancer
Hedgehog Signaling: An Achilles’ Heel in Cancer. Madiha Niyaz, et al. Transl Oncol. 2019 Oct;12(10):1334-1344. PMC6664200, Figure 3

Candidate Homo sapiens genes, from OCR of the figure and alias matching: SMO, PTCH1, SHH
